Pathway: L-arginine biosynthesis
Organism: Vibrio campbellii (strain ATCC BAA-1116)

Class: Amino-acid biosynthesis

Regulator: Arginine repressor, gene argR (VIBHAR_00794), UniProt A7MWD9
  Location: Cytoplasm
  Function: Regulates arginine biosynthesis genes.

Sub-pathway: L-ornithine from N(2)-acetyl-L-ornithine (linear)
Step 1 of 1: Acetylornithine deacetylase, gene argE (VIBHAR_00044), UniProt A7MXC2, EC 3.5.1.16
  N(2)-acetyl-L-ornithine + H2O = L-ornithine + acetate [RHEA:15941]
  Cofactors: Zn(2+), Co(2+), glutathione
  Location: Cytoplasm
  Evidence for the pathway: by sequence model

Sub-pathway: L-arginine from L-ornithine and carbamoyl phosphate
Step 1 of 3: Ornithine carbamoyltransferase, gene argF (VIBHAR_03645), UniProt A7MSD8, EC 2.1.3.3
  carbamoyl phosphate + L-ornithine = L-citrulline + phosphate + H(+) [RHEA:19513]
  Location: Cytoplasm
  Function: Reversibly catalyzes the transfer of the carbamoyl group from carbamoyl phosphate (CP) to the N(epsilon) atom of ornithine (ORN) to produce L-citrulline.
  Evidence for the pathway: by sequence model
Step 2 of 3: Argininosuccinate synthase, gene argG (VIBHAR_00041), UniProt A7MXB9, EC 6.3.4.5
  L-citrulline + L-aspartate + ATP = 2-(N(omega)-L-arginino)succinate + AMP + diphosphate + H(+) [RHEA:10932]
  Location: Cytoplasm
  Evidence for the pathway: by sequence model

Sub-pathway: N(2)-acetyl-L-ornithine from L-glutamate
Step 2 of 4: Acetylglutamate kinase, gene argB (VIBHAR_00042), UniProt A7MXC0, EC 2.7.2.8
  N-acetyl-L-glutamate + ATP = N-acetyl-L-glutamyl 5-phosphate + ADP [RHEA:14629]
  Location: Cytoplasm
  Function: Catalyzes the ATP-dependent phosphorylation of N-acetyl-L-glutamate.
  Evidence for the pathway: by sequence model
